L-valine biosynthesis in Shewanella sp. (strain MR-4)

Class: Amino-acid biosynthesis

Sub-pathway: L-valine from pyruvate
Step 3 of 4: Dihydroxy-acid dehydratase, gene ilvD (Shewmr4_0364), UniProt Q0HNC3, EC 4.2.1.9
  (2R)-2,3-dihydroxy-3-methylbutanoate => 3-methyl-2-oxobutanoate + H2O [RHEA:24809]
  (2R,3R)-2,3-dihydroxy-3-methylpentanoate => (S)-3-methyl-2-oxopentanoate + H2O [RHEA:27694]
  Cofactors: [2Fe-2S] cluster, Mg(2+)
  Function: Functions in the biosynthesis of branched-chain amino acids. Catalyzes the dehydration of (2R,3R)-2,3-dihydroxy-3-methylpentanoate (2,3-dihydroxy-3-methylvalerate) into 2-oxo-3-methylpentanoate (2-oxo-3-methylvalerate) and of (2R)-2,3-dihydroxy-3-methylbutanoate (2,3-dihydroxyisovalerate) into 2-oxo-3-methylbutanoate (2-oxoisovalerate), the penultimate precursor to L-isoleucine and L-valine, respectively.
  Evidence for the pathway: by sequence model
